MRPL1: innate immunity interactions
Curated in InnateDB. Organism: Homo sapiens.

APP interacts with MRPL1 (physical association). protein array, PMID 21832049